11-ketotestosterone
Danio rerio, Comparative Toxicogenomics Database, MeSH C003600

11-ketotestosterone results in increased expression of mRNA:
- cyp2k22, sult2st3 (PMID 29078070)

Interactions in context:
- 11-ketotestosterone binds to and results in increased activity of AR protein (PMID 25818047)
- 2,3-dibromopropyl-2,4,6-tribromophenyl ether analog inhibits the reaction [11-ketotestosterone binds to and results in increased activity of AR protein] (PMID 25818047)
- 2,3-dibromopropyl-2,4,6-tribromophenyl ether inhibits the reaction [11-ketotestosterone binds to and results in increased activity of AR protein] (PMID 25818047)

Effects on cell and tissue processes:
- 11-ketotestosterone affects locomotory behavior (PMID 29078070)
- [bisphenol AF affects steroid metabolic process] which results in increased secretion of 11-ketotestosterone, in Gonads (PMID 36801538)
- [Acetaminophen affects testosterone biosynthetic process] which results in decreased abundance of 11-ketotestosterone, in Testis (PMID 36167911)
